Organism: Homo sapiens
Source: DisGeNet, disease

Members (9):
AXIN1, CASP8, CTNNB1, EGF, PDGFRL, PIK3CA, TP53, TSC1, TSC2

Category: Adult Hepatocellular Carcinoma